SEED subsystem: Lysine Biosynthesis DAP Pathway

Functional roles, each with the reactions it catalyses.

Aspartokinase (EC 2.7.2.4)
  rxn00337: ATP + L-Aspartate <=> ADP + 4-Phospho-L-aspartate
Aspartate-semialdehyde dehydrogenase (EC 1.2.1.11)
  rxn01643: NADP + Phosphate + L-Aspartate4-semialdehyde <=> NADPH + H+ + 4-Phospho-L-aspartate
Dihydrodipicolinate synthase (EC 4.2.1.52)
  rxn01644: Pyruvate + L-Aspartate4-semialdehyde => 2 H2O + H+ + Dihydrodipicolinate
Dihydrodipicolinate reductase (EC 1.3.1.26)
  rxn02928: NAD + tetrahydrodipicolinate <=> NADH + H+ + Dihydrodipicolinate
  rxn02929: NADP + tetrahydrodipicolinate <=> NADPH + H+ + Dihydrodipicolinate
N-acetyl-L,L-diaminopimelate deacetylase (EC 3.5.1.47)
  rxn01972: H2O + N-acetyl-LL-2,6-diaminopimelate <=> Acetate + LL-2,6-Diaminopimelate
Diaminopimelate epimerase (EC 5.1.1.7)
  rxn01974: LL-2,6-Diaminopimelate <=> meso-2,6-Diaminopimelate
Diaminopimelate epimerase alternative form predicted for S.aureus (EC 5.1.1.7)
  rxn01974: LL-2,6-Diaminopimelate <=> meso-2,6-Diaminopimelate
Diaminopimelate decarboxylase (EC 4.1.1.20)
  rxn00313: H+ + meso-2,6-Diaminopimelate => CO2 + L-Lysine
N-succinyl-L,L-diaminopimelate desuccinylase (EC 3.5.1.18)
  rxn01973: H2O + N-Succinyl-L-2,6-diaminopimelate <=> Succinate + LL-2,6-Diaminopimelate
L,L-diaminopimelate aminotransferase (EC 2.6.1.83)
  rxn07441: 2-Oxoglutarate + LL-2,6-Diaminopimelate => H2O + L-Glutamate + H+ + tetrahydrodipicolinate
LL-diaminopimelate aminotransferase (EC 2.6.1.83), predicted alternative
  rxn07441: 2-Oxoglutarate + LL-2,6-Diaminopimelate => H2O + L-Glutamate + H+ + tetrahydrodipicolinate
2,3,4,5-tetrahydropyridine-2,6-dicarboxylate N-acetyltransferase (EC 2.3.1.89)
  rxn03030: H2O + Acetyl-CoA + tetrahydrodipicolinate <=> CoA + L-2-Acetamido-6-oxopimelate
N-acetyl-L,L-diaminopimelate aminotransferase (EC 2.6.1.-)
  rxn03086: 2-Oxoglutarate + N-acetyl-LL-2,6-diaminopimelate <=> L-Glutamate + L-2-Acetamido-6-oxopimelate
N-succinyl-L,L-diaminopimelate aminotransferase (EC 2.6.1.17)
  rxn03087: 2-Oxoglutarate + N-Succinyl-L-2,6-diaminopimelate <=> L-Glutamate + N-Succinyl-L-2-amino-6-oxopimelate
N-succinyl-L,L-diaminopimelate aminotransferase alternative (EC 2.6.1.17)
  rxn03087: 2-Oxoglutarate + N-Succinyl-L-2,6-diaminopimelate <=> L-Glutamate + N-Succinyl-L-2-amino-6-oxopimelate
2,3,4,5-tetrahydropyridine-2,6-dicarboxylate N-succinyltransferase (EC 2.3.1.117)
  rxn03031: H2O + Succinyl-CoA + tetrahydrodipicolinate <=> CoA + N-Succinyl-L-2-amino-6-oxopimelate
Meso-diaminopimelate D-dehydrogenase (EC 1.4.1.16)
  rxn01991: H2O + NADP + meso-2,6-Diaminopimelate <=> NADPH + NH3 + H+ + L-2-Amino-6-oxopimelate

Class: Amino Acids and Derivatives > Lysine, threonine, methionine, and cysteine